Left side:
- (2E,6E)-farnesyl diphosphate [2-trans,6-trans-farnesyl diphosphate(3−)]: CHEBI:175763; formula C15H25O7P2, charge -3; SMILES CC(C)=CCC/C(C)=C/CC/C(C)=C/COP(=O)([O-])OP(=O)([O-])[O-]
Right side:
- delta-cadinene [δ-cadinene]: CHEBI:140564; formula C15H24, charge 0; SMILES CC1=CC2C(=C(C)CCC2C(C)C)CC1
- diphosphate [diphosphate(3−)]: CHEBI:33019; formula HO7P2, charge -3; SMILES O=P([O-])([O-])OP(=O)([O-])O
Reaction SMILES (left to right): CC(C)=CCC/C(C)=C/CC/C(C)=C/COP(=O)([O-])OP(=O)([O-])[O-]>>CC1=CC2/C(=C(/C)CCC2C(C)C)CC1.O=P([O-])([O-])OP(=O)([O-])O
Status: approved, chemically balanced.

Enzymes curated in Swiss-Prot (16 proteins, 7 organisms):
- Cyclocybe aegerita (Black poplar mushroom) (Agrocybe aegerita): Agr9, Sesquiterpene synthase Agr9 (A0A5Q0QMX0; physiological direction left-to-right; experimental; PMID:32233445, PMID:29334897); Agr8, Sesquiterpene synthase Agr8 (A0A5Q0QMX1; physiological direction left-to-right; experimental; PMID:32233445, PMID:29334897); Agr4, Bifunctional terpene synthase Agr4 (A0A5Q0QP64; physiological direction left-to-right; experimental; PMID:32233445, PMID:29334897); Agr1, Sesquiterpene synthase Agr1 (A0A5Q0QRJ3; physiological direction left-to-right; experimental; PMID:32233445, PMID:29334897); Agr3, Sesquiterpene synthase Agr3 (A0A5Q0QU70; physiological direction left-to-right; experimental; PMID:32233445, PMID:29334897)
- Phyla dulcis (Aztec sweet herb) (Lippia dulcis): Bifunctional sesquiterpene synthase 1 (J7LP58; experimental; PMID:22867794)
- Piper nigrum (Black pepper): TPS2, Terpene synthase 2 (A0A1V0E4A6; physiological direction left-to-right; experimental; PMID:29248443)
- Postia placenta (strain ATCC 44394 / Madison 698-R) (Brown rot fungus) (Poria monticola): STS-01, Sesquiterpene synthase 1 (A0A348B779; physiological direction left-to-right; experimental; PMID:30105900); STS-02, Sesquiterpene synthase 2 (A0A348B780; physiological direction left-to-right; experimental; PMID:30105900); STS-03, Sesquiterpene synthase 3 (A0A348B781; physiological direction left-to-right; experimental; PMID:30105900); PpSTS-06, Sesquiterpene synthase 6 (A0A348B782; physiological direction left-to-right; experimental; PMID:30105900); STS-10, Sesquiterpene synthase 10 (B8PD44; physiological direction left-to-right; experimental; PMID:30105900)
- Psilocybe cubensis (Psychedelic mushroom) (Stropharia cubensis): cubA, Cubebol synthase cubA (A0A8H8CMW1; physiological direction left-to-right; experimental; PMID:37614035)
- Toona sinensis (Chinese mahogany) (Cedrela sinensis): TPS2, Sesquiterpene synthase 2 (I7H727; physiological direction left-to-right; experimental; PMID:23072391)
- Zea mays (Maize): TPS8, Alpha-copaene synthase (Q29VN3; physiological direction left-to-right; experimental; PMID:21607717); TPS10, (E)-beta-farnesene synthase (Q2NM15; physiological direction left-to-right; experimental; PMID:16418295)

Literature: PMID:22867794

These participants make up RHEA:56556: (2E,6E)-farnesyl diphosphate = delta-cadinene + diphosphate
General form of 2 reaction(s):
- (2E,6E)-farnesyl diphosphate = (1S,8aR)-delta-cadinene + diphosphate (RHEA:19525)
- (2E,6E)-farnesyl diphosphate = (-)-delta-cadinene + diphosphate (RHEA:32015)
